Organism: Homo sapiens

Receptors in cell-cell communication lists:
TNFRSF9 (Tumor necrosis factor receptor superfamily member 9): listed by CellChatDB (via LIANA), CellChatDB v2, CellPhoneDB (via LIANA), CellPhoneDB v5, CellTalkDB, Cellinker (via LIANA), ConnectomeDB2025, Guide to Pharmacology (via LIANA), HPMR (via LIANA), ICELLNET (via LIANA), ICELLNET v2, LIANA consensus, LRdb, NicheNet v1, NicheNet v2, OmniPath ligrecextra, Pavlicev 2017, Qiao 2014, Ramilowski 2015, connectomeDB2020, iTALK; CD137 signalling; secreted signaling; KEGG: hsa04060; Signaling by Tumor necrosis factor; ligand-receptor; Checkpoint: TNF; plasma membrane ligand; literature supported; stimulation; checkpoint; PMID 11239407, 13130507, 8088337, 9045669, 16596186, 29720398, 33961781, 30355497, 29720399
TRAF2 (TNF receptor-associated factor 2): listed by CellTalkDB, Cellinker (via LIANA), LIANA consensus, LRdb, NicheNet v1, NicheNet v2, OmniPath ligrecextra, Qiao 2014, Ramilowski 2015, iTALK; literature supported; predicted; checkpoint; PMID 9607925, 16713569
PVR (Poliovirus receptor): listed by CellPhoneDB (via LIANA), CellTalkDB, LIANA consensus, NicheNet v2; PMID 32103204
FCRL1 (Fc receptor-like protein 1): listed by Cellinker (via LIANA), LIANA consensus, NicheNet v2
ADGRG5 (Adhesion G protein-coupled receptor G5): listed by CellPhoneDB (via LIANA), LIANA consensus
HLA-DPA1 (HLA class II histocompatibility antigen, DP alpha 1 chain): listed by CellPhoneDB (via LIANA), LIANA consensus
IL13RA2 (Interleukin-13 receptor subunit alpha-2): listed by CellPhoneDB (via LIANA), LIANA consensus
ICAM2 (Intercellular adhesion molecule 2): listed by NicheNet v1; predicted
KLRG2 (Killer cell lectin-like receptor subfamily G member 2): listed by CellPhoneDB (via LIANA)
TLR4 (Toll-like receptor 4): listed by NicheNet v1; predicted
TRAF1 (TNF receptor-associated factor 1): listed by Qiao 2014

Ligand: TNFSF9
Protein name: Tumor necrosis factor ligand superfamily member 9